Reactions recorded in ECMDB (Escherichia coli K-12 MG1655)

Water + Niacinamide => Nicotinic acid + Ammonium (PMID 21988831)
D-Glyceraldehyde 3-phosphate + NAD + Phosphate <=> Glyceric acid 1,3-biphosphate + Hydrogen ion + NADH + 3-phospho-D-glyceroyl phosphate (R01061; PMID 21988831)
(R)-Malate + NAD <=> Carbon dioxide + NADH + Pyruvic acid (R00215; PMID 22102590, 21988831)
Adenosine triphosphate + Formic acid + Glycineamideribotide => ADP + 5'-Phosphoribosyl-N-formylglycineamide + Hydrogen ion + Phosphate (PMID 21988831)
2-Keto-3-deoxy-6-phosphogluconic acid <=> D-Glyceraldehyde 3-phosphate + Pyruvic acid (R05605; PMID 22102590, 21988831)
Hydrogen ion + Oxalacetic acid => Carbon dioxide + Pyruvic acid (PMID 21988831)
6-Phosphogluconic acid <=> 2-Keto-3-deoxy-6-phosphogluconic acid + Water (R02036; PMID 22102590, 21988831)
Glucose 6-phosphate + NADP <=> 6-Phosphonoglucono-D-lactone + Hydrogen ion + NADPH (PMID 22102590, 21988831)
KDO(2)-lipid IV(A) with laurate + Myristoyl-ACP (n-C14:0ACP) => acyl carrier protein + KDO2-Lipid A (PMID 21988831)
L-Aspartic acid + Adenosine triphosphate + tRNA(Asp) <=> Adenosine monophosphate + L-Aspartyl-tRNA(Asp) + Pyrophosphate (R05577; PMID 21988831)
L-Arginine + Adenosine triphosphate + tRNA(Arg) <=> Adenosine monophosphate + L-Arginyl-tRNA(Arg) + Pyrophosphate (R03646; PMID 21988831)
Glucose 6-phosphate + UDP-Glucose => Hydrogen ion + Trehalose 6-phosphate + Uridine 5'-diphosphate (R02737; PMID 22102590, 21988831)
Water + Trehalose 6-phosphate => Phosphate + Trehalose (R02778; PMID 21988831)
CDP-1,2-didodecanoylglycerol + Glycerol 3-phosphate => Cytidine monophosphate + Hydrogen ion + PGP(12:0/12:0) (PMID 21988831)
CDP-1,2-dihexadec-9-enoylglycerol + Glycerol 3-phosphate => Cytidine monophosphate + Hydrogen ion + PGP(16:1(9Z)/16:1(9Z)) (PMID 21988831)
CDP-1,2-dihexadecanoylglycerol + Glycerol 3-phosphate => Cytidine monophosphate + Hydrogen ion + PGP(16:0/16:0) (PMID 21988831)
CDP-1,2-dioctadec-11-enoylglycerol + Glycerol 3-phosphate => Cytidine monophosphate + Hydrogen ion + PGP(18:1(11Z)/18:1(11Z)) (PMID 21988831)
CDP-1,2-Dioctadecanoylglycerol + Glycerol 3-phosphate => Cytidine monophosphate + Hydrogen ion + PGP(18:0/18:0) (PMID 21988831)
CDP-1,2-ditetradec-7-enoylglycerol + Glycerol 3-phosphate => Cytidine monophosphate + Hydrogen ion + PGP(14:1(7Z)/14:1(7Z)) (PMID 21988831)
CDP-1,2-ditetradecanoylglycerol + Glycerol 3-phosphate => Cytidine monophosphate + Hydrogen ion + PGP(14:0/14:0) (PMID 21988831)
D-Cysteine + Water => Hydrogen sulfide + Ammonium + Pyruvic acid (PMID 21988831)
Adenosine monophosphate + Water <=> Adenine + D-Ribose-5-phosphate (R00182; PMID 22102590, 21988831)
Dimethylbenzimidazole + Nicotinamide ribotide <=> N1-(5-Phospho-a-D-ribosyl)-5,6-dimethylbenzimidazole + Hydrogen ion + Nicotinic acid (R04148; PMID 22102590, 21988831)
Adenosylcobinamide-GDP + N1-(alpha-D-ribosyl)-5,6-dimethyl-benzimidazole => Adenosylcobalamin + Guanosine monophosphate + Hydrogen ion (R05223; PMID 21988831)
Adenosyl cobinamide + Adenosine triphosphate => Adenosyl cobinamide phosphate + ADP + Hydrogen ion (R05221; PMID 21988831)
Adenosyl cobinamide phosphate + Guanosine triphosphate + Hydrogen ion => Adenosylcobinamide-GDP + Pyrophosphate (R05222; PMID 21988831)
Adenosine triphosphate + Phosphoribosyl pyrophosphate <=> Pyrophosphate + Phosphoribosyl-ATP (R01071; PMID 22102590, 21988831)
Water + L-Histidinol + 2 NAD => 3 Hydrogen ion + L-Histidine + 2 NADH (PMID 22102590, 21988831)
L-Glutamate + Imidazole acetol-phosphate <=> alpha-Ketoglutarate + Histidinol phosphate (R03243; PMID 21988831)
Water + Histidinol phosphate <=> L-Histidinol + Phosphate (R03013; PMID 21988831)
D-Erythro-imidazole-glycerol-phosphate <=> Water + Imidazole acetol-phosphate (R03457; PMID 22102590, 21988831)
PhosphoribosylformiminoAICAR-phosphate <=> Phosphoribulosylformimino-AICAR-P (R04640; PMID 21988831)
Water + Phosphoribosyl-AMP <=> PhosphoribosylformiminoAICAR-phosphate (R04037; PMID 21988831)
Water + Phosphoribosyl-ATP <=> Hydrogen ion + Pyrophosphate + Phosphoribosyl-AMP (R04035; PMID 21988831)
Water + 2 NAD + UDP-Glucose <=> 3 Hydrogen ion + 2 NADH + Uridine diphosphate glucuronic acid + UDP-Glucuronic acid (R00286; PMID 21988831)
6-Phosphogluconic acid + NADP <=> Carbon dioxide + NADPH + D-Ribulose 5-phosphate + Hydrogen ion (R01528; PMID 22102590, 21988831)
O-Acetyl-rhamanosyl-N-acetylglucosamyl-undecaprenyl diphosphate + UDP-Glucose => Glucosyl-O-acetyl-rhamanosyl-N-acetylglucosamyl-undecaprenyl diphosphate + Hydrogen ion + Uridine 5'-diphosphate (PMID 21988831)
Acetyl-CoA + Rhamanosyl-N-acetylglucosamyl-undecaprenyl diphosphate => O-Acetyl-rhamanosyl-N-acetylglucosamyl-undecaprenyl diphosphate + Coenzyme A (PMID 21988831)
Glucosyl-O-acetyl-rhamanosyl-N-acetylglucosamyl-undecaprenyl diphosphate + UDP-D-Galacto-1,4-furanose => Galactofuranosyl-glucosyl-O-acetyl-rhamanosyl-N-acetylglucosamyl-undecaprenyl diphosphate + Hydrogen ion + Uridine 5'-diphosphate (PMID 21988831)
Uridine diphosphategalactose => UDP-D-Galacto-1,4-furanose (PMID 22102590, 21988831)
4,6-Dideoxy-4-oxo-dTDP-D-glucose <=> dTDP-4-Dehydro-6-deoxy-L-mannose (R06514; PMID 21988831)
dTDP-4-Dehydro-6-deoxy-L-mannose + Hydrogen ion + NADPH <=> Deoxythymidine diphosphate-L-rhamnose + NADP (R02777; PMID 21988831)
Guanosine diphosphate + Hydrogen ion + D-Mannose 1-phosphate => Guanosine diphosphate mannose + Phosphate (PMID 21988831)
Guanosine diphosphate mannose + Water => Guanosine diphosphate + Hydrogen ion + D-Mannose (PMID 22102590, 21988831)
GDP-4-Dehydro-6-deoxy-D-mannose => GDP-4-Oxo-L-fucose (PMID 21988831)
GDP-4-Oxo-L-fucose + Hydrogen ion + NADPH => GDP-L-Fucose + NADP (PMID 21988831)
Guanosine diphosphate mannose <=> GDP-4-Dehydro-6-deoxy-D-mannose + Water (R00888; PMID 22102590, 21988831)
dCTP + Hydrogen ion + Water => Deoxyuridine triphosphate + Ammonium (PMID 21988831)
Cytidine + Guanosine triphosphate => Cytidine monophosphate + Guanosine diphosphate + Hydrogen ion (R00517; PMID 21988831)
Guanosine triphosphate + Uridine => Guanosine diphosphate + Hydrogen ion + Uridine 5'-monophosphate (R00968; PMID 21988831)
Galactitol 1-phosphate + NAD <=> Hydrogen ion + NADH + D-Tagatose 6-phosphate (R05571; PMID 21988831)
4-Amino-2-methyl-5-phosphomethylpyrimidine + Adenosine triphosphate => 2-Methyl-4-amino-5-hydroxymethylpyrimidine diphosphate + ADP (R04509; PMID 22102590, 21988831)
5-(2-Hydroxyethyl)-4-methylthiazole + Adenosine triphosphate + 4-methyl-5-(2-hydroxyethyl)thiazole <=> 4-Methyl-5-(2-phosphoethyl)-thiazole + ADP + Hydrogen ion (R04448; PMID 21988831)
Adenosine triphosphate + L-Methionine + tRNA(Met) => Adenosine monophosphate + L-Methionyl-tRNA (Met) + Pyrophosphate (PMID 21988831)
D-Lactic acid + Ubiquinone-8 => Pyruvic acid + Ubiquinol-8 (PMID 21988831)
Deoxycytidine + Hydrogen ion + Water => Deoxyuridine + Ammonium (PMID 21988831)
Cytidine + Hydrogen ion + Water => Ammonium + Uridine (PMID 21988831)
Guanosine triphosphate + Water => Dihydroneopterin triphosphate + Formic acid + Hydrogen ion (PMID 21988831)
Adenosine triphosphate + Fructose 1-phosphate => ADP + Fructose 1,6-bisphosphate + Hydrogen ion (PMID 22102590, 21988831)
core oligosaccharide lipid A + Undecaprenyl diphosphate => core oligosaccharide lipid A diphosphate + Undecaprenyl phosphate (PMID 21988831)